Caption: The proposed metabolic pathway of Aspergillus niger in vanillin production from eugenol by Srivastava et al. []
Paper: Bioconversion of ferulic acid attained from pineapple peels and pineapple crown leaves into vanillic acid and vanillin by Aspergillus niger I-1472. Pei Ling Tang, et al. BMC Chem. 2020 Dec;14(1):7. PMC6998299, F1
Pathway figure: Bioconversion of ferulic acid attained from pineapple peels and pineapple crown leaves into vanillic acid and vanillin by Aspergillus niger I-1472
